MNXR187402: Aspergillus deoxyribonuclease K1

Reaction: 3-phosphooligo-deoxyribonucleotides + a 2'-deoxyribonucleoside 3'-phosphate = DNA-Holder + H2O
Not balanced or not checked.
EC numbers: 3.1.22.2 (Aspergillus deoxyribonuclease K1)

The same reaction in each source database:
- ModelSEED rxn47359: H2O + DNA-Holder = Deoxynucleoside 3'-phosphate + 3-phosphooligo-deoxyribonucleotides
